Equation: H2 + A = AH2
Participants:
- H2 [dihydrogen]: CHEBI:18276; formula H2, charge 0; SMILES [H][H]
- A [hydrogen acceptor]: CHEBI:13193; formula R, charge 0; SMILES *
- AH2 [hydrogen donor]: CHEBI:17499; formula H2R, charge 0; SMILES [H]*[H]
Reaction SMILES (left to right): [H][H].*>>[H]*[H]
Status: approved, chemically balanced.
General form of 1 reaction(s):
- 2 Fe(III)-[cytochrome c3] + H2 = 2 Fe(II)-[cytochrome c3] + 2 H(+) (RHEA:20625)

Enzymes curated in Swiss-Prot (35 proteins, 16 organisms):
- Afipia carboxidovorans (strain ATCC 49405 / DSM 1227 / KCTC 32145 / OM5) (Oligotropha carboxidovorans): hoxS (O33405); hoxL (O33406)
- Alcaligenes hydrogenophilus: hupL (P33374); hupS (P33375)
- Azotobacter chroococcum mcd 1: hupA (P18190); hupL (P18191)
- Azotobacter vinelandii: hoxG (P21949); hoxK (P21950)
- Bradyrhizobium diazoefficiens (strain JCM 10833 / BCRC 13528 / IAM 13628 / NBRC 14792 / USDA 110): hupA (P12635); hupB (P12636)
- Citrobacter freundii: hyaA (Q46045); hyaB (Q46046)
- Cupriavidus necator (strain ATCC 17699 / DSM 428 / KCTC 22496 / NCIMB 10442 / H16 / Stanier 337) (Ralstonia eutropha): hoxG (P31891); hoxK (P31892)
- Desulfomicrobium baculatum (Desulfovibrio baculatus): (P13063); (P13065)
- Desulfomicrobium norvegicum (strain DSM 1741 / NCIMB 8310) (Desulfovibrio baculatus (strain Norway 4)) (Desulfovibrio desulfuricans (strain Norway 4)): (P13064); (P13066)
- Escherichia coli (strain K12): hyaB (P0ACD8); hybC (P0ACE0); hyaA (P69739); hybO (P69741)
- Escherichia coli O157:H7: hybC (P0ACE1); hybO (P69743)
- Escherichia coli O6:H1 (strain CFT073 / ATCC 700928 / UPEC): hyaA (P69740); hybO (P69742)
- Rhizobium leguminosarum bv. viciae: hupB (P18636); hupA (P18637)
- Rhodobacter capsulatus (Rhodopseudomonas capsulata): hupA (P15283); hupB (P15284)
- Rubrivivax gelatinosus (Rhodocyclus gelatinosus) (Rhodopseudomonas gelatinosa): hupB (P17632); hupA (P17633)
- Shigella flexneri: hyaB (P0ACD9); hybC (P0ACE2); hyaA (Q83RW9)

Literature: PMID:6786341, PMID:11524134

Enzyme classification: EC 1.12.99.6, hydrogenase (acceptor)
Gene Ontology function: GO:0033748 hydrogenase (acceptor) activity
Cross-references: KEGG R07182; MetaCyc RXN0-4141
Rhea entry RHEA:12116.
